MNXR171911: reaction in the MetaNetX namespace

Reaction: (11Z,14Z)-eicosadienoate + NH4(+) = (11Z,14Z)-eicosadienamide + H2O
Mass and charge balanced.

The same reaction in each source database:
- Rhea 63004: (11Z,14Z)-eicosadienamide + H2O = (11Z,14Z)-eicosadienoate + NH4(+)
